# Xylose import ATP-binding protein XylG (xylG, b3567, UniProt P37388)

Organism: Escherichia coli K-12 MG1655
EC: 7.5.2.10
Location: Cell inner membrane; Peripheral membrane protein
General function: Involved in nucleotide binding
Specific function: Part of the ABC transporter complex XylFGH involved in xylose import. Responsible for energy coupling to the transport system (Probable). The XylFGH system can also transport ribose in absence of xylose

## Reactions
ADP + Phosphate + 4 Hydrogen ion + Heme + Nickel(2+) + Iron chelate + Taurine + Molybdate + Magnesium + Fe3+ + Potassium + Polyamine + vitamin B12 + Sulfate + glycerol-3-phosphate + Phosphonate + D-Maltose <=> Adenosine triphosphate + 3 Hydrogen ion + Water (R00086; PMID 21988831)

## Metabolites
Adenosine triphosphate; ADP; D-Xylose; Hydrogen ion; Inorganic phosphate; Phosphate; Water

## Gene Ontology
Component: cell part; membrane
Function: adenyl nucleotide binding; adenyl ribonucleotide binding; ATP binding; ATPase activity; binding; carbohydrate transmembrane transporter activity; catalytic activity; D-xylose transmembrane transporter activity; D-xylose-importing ATPase activity; hydrolase activity; hydrolase activity, acting on acid anhydrides; hydrolase activity, acting on acid anhydrides, in phosphorus-containing anhydrides; monosaccharide transmembrane transporter activity; nucleoside binding; nucleoside-triphosphatase activity; nucleotide binding; pentose transmembrane transporter activity; purine nucleoside binding; pyrophosphatase activity; substrate-specific transmembrane transporter activity; sugar transmembrane transporter activity; transmembrane transporter activity; transporter activity
Process: carbohydrate transport; D-xylose transport; establishment of localization; monosaccharide transport; pentose transport; transport

## References
PMID 9278503, PMID 16738553, PMID 8041620, PMID 9673030